Indolinone A
Rattus norvegicus, Comparative Toxicogenomics Database, MeSH C503753

Indolinone A results in increased phosphorylation of protein:
- Atp6v1a, Cct5, Ckb, Dpysl2, Eno1, Hspa8, Idh3a, Jun, Ldhb, Mapk1, Mapk3, Pdia3 (PMID 15838870)
- Cfl1, Gfm1, Hnrnpk, Ina, Pacsin1 (PMID 15712243)

Indolinone A results in increased expression of mRNA:
- Ap1m2, Arhgap29, Caskin2, Dnm1, Dnm1l, Dtnb, S100a1, Sdc1, Sdc4, Sh3glb1, Syn1 (PMID 15712243)

Indolinone A results in decreased phosphorylation of protein:
- Dpysl2, Dpysl3, Dync1li2, Mapt (PMID 15712243)

Indolinone A results in decreased expression of mRNA:
- Arl4a, Pde4b, Rgs2 (PMID 15712243)

Indolinone A results in decreased activity of protein:
- Cdk5 (PMID 15712243)

Indolinone A results in decreased localization of protein:
- Cfl1 (PMID 15712243)

Interactions in context:
- pyrazolanthrone inhibits the reaction [Indolinone A results in increased phosphorylation of JUN protein] (PMID 15838870)
- U 0126 inhibits the reaction [Indolinone A results in increased phosphorylation of MAPK1 protein] (PMID 15838870)
- U 0126 inhibits the reaction [Indolinone A results in increased phosphorylation of MAPK3 protein] (PMID 15838870)

Effects on cell and tissue processes:
- Indolinone A results in increased ERK1 and ERK2 cascade, in Cerebellum, Neurons, Cells, Cultured (PMID 15838870)
- U 0126 inhibits the reaction [Indolinone A results in increased ERK1 and ERK2 cascade], in Cerebellum, Neurons, Cells, Cultured (PMID 15838870)
- Indolinone A results in increased JUN phosphorylation, in Cerebellum, Neurons, Cells, Cultured (PMID 15838870)
- pyrazolanthrone inhibits the reaction [Indolinone A results in increased JUN phosphorylation], in Cerebellum, Neurons, Cells, Cultured (PMID 15838870)
